mecoprop
Mus musculus, Comparative Toxicogenomics Database, MeSH C008340

Mecoprop results in increased activity of protein:
- Crat, Ephx2 (PMID 1755024)
